Organism: Acinetobacter baumannii (strain SDF)

Sub-pathway: 5-aminolevulinate from L-glutamyl-tRNA(Glu)
Step 1 of 2: Glutamyl-tRNA reductase, gene hemA (ABSDF2623), UniProt B0VTW7, EC 1.2.1.70
  (S)-4-amino-5-oxopentanoate + tRNA(Glu) + NADP(+) = L-glutamyl-tRNA(Glu) + NADPH + H(+) [RHEA:12344]
  Evidence for the pathway: by sequence model
Step 2 of 2: Glutamate-1-semialdehyde 2,1-aminomutase, gene hemL (ABSDF1079), UniProt B0VU92, EC 5.4.3.8
  (S)-4-amino-5-oxopentanoate = 5-aminolevulinate [RHEA:14265]
  Cofactors: pyridoxal 5'-phosphate
  Location: Cytoplasm
  Evidence for the pathway: by sequence model

Sub-pathway: coproporphyrinogen-III from 5-aminolevulinate
Step 4 of 4: Uroporphyrinogen decarboxylase, gene hemE (ABSDF1150), UniProt B0VUQ9, EC 4.1.1.37
  uroporphyrinogen III + 4 H(+) = coproporphyrinogen III + 4 CO2 [RHEA:19865]
  Location: Cytoplasm
  Function: Catalyzes the decarboxylation of four acetate groups of uroporphyrinogen-III to yield coproporphyrinogen-III.
  Evidence for the pathway: by sequence model

Pathway: protoporphyrin-IX biosynthesis (porphyrin-containing compound metabolism) in Acinetobacter baumannii (strain SDF).
